N-(3,5-bis(trifluoromethyl)phenyl)-5-chloro-2-hydroxybenzamide
Mus musculus, Comparative Toxicogenomics Database, MeSH C492919

Interactions in context:
- N-(3,5-bis(trifluoromethyl)phenyl)-5-chloro-2-hydroxybenzamide inhibits the reaction [Particulate Matter results in increased expression of ACLY protein] (PMID 29635361)
- N-(3,5-bis(trifluoromethyl)phenyl)-5-chloro-2-hydroxybenzamide inhibits the reaction [Particulate Matter results in decreased phosphorylation of and results in decreased expression of AKT1 protein] (PMID 29635361)
- N-(3,5-bis(trifluoromethyl)phenyl)-5-chloro-2-hydroxybenzamide inhibits the reaction [Particulate Matter results in increased expression of FBP1 protein] (PMID 29635361)
- N-(3,5-bis(trifluoromethyl)phenyl)-5-chloro-2-hydroxybenzamide inhibits the reaction [Particulate Matter results in increased expression of G6PC1 protein] (PMID 29635361)
- N-(3,5-bis(trifluoromethyl)phenyl)-5-chloro-2-hydroxybenzamide inhibits the reaction [Particulate Matter results in increased expression of GCK mRNA] (PMID 29635361)
- N-(3,5-bis(trifluoromethyl)phenyl)-5-chloro-2-hydroxybenzamide inhibits the reaction [[Air Pollutants results in increased abundance of Particulate Matter] which results in increased expression of IKBKB mRNA] (PMID 25358444)
- N-(3,5-bis(trifluoromethyl)phenyl)-5-chloro-2-hydroxybenzamide inhibits the reaction [[Air Pollutants results in increased abundance of Particulate Matter] which results in increased expression of IL6 mRNA] (PMID 25358444)
- N-(3,5-bis(trifluoromethyl)phenyl)-5-chloro-2-hydroxybenzamide inhibits the reaction [Particulate Matter results in increased expression of PKLR mRNA] (PMID 29635361)
- N-(3,5-bis(trifluoromethyl)phenyl)-5-chloro-2-hydroxybenzamide inhibits the reaction [Particulate Matter results in increased expression of SCD1 protein] (PMID 29635361)

Effects on cell and tissue processes:
- N-(3,5-bis(trifluoromethyl)phenyl)-5-chloro-2-hydroxybenzamide inhibits the reaction [[Air Pollutants results in increased abundance of Particulate Matter] which results in increased astrocyte cell migration], in Hypothalamus (PMID 25358444)
- N-(3,5-bis(trifluoromethyl)phenyl)-5-chloro-2-hydroxybenzamide inhibits the reaction [[Air Pollutants results in increased abundance of Particulate Matter] which results in decreased energy reserve metabolic process], in Body Regions (PMID 25358444)
- N-(3,5-bis(trifluoromethyl)phenyl)-5-chloro-2-hydroxybenzamide inhibits the reaction [Particulate Matter affects glucose homeostasis], in Blood (PMID 29635361)
- N-(3,5-bis(trifluoromethyl)phenyl)-5-chloro-2-hydroxybenzamide inhibits the reaction [[Particulate Matter affects glucose homeostasis] which results in increased abundance of Blood Glucose], in Blood (PMID 29635361)
- N-(3,5-bis(trifluoromethyl)phenyl)-5-chloro-2-hydroxybenzamide inhibits the reaction [[Air Pollutants results in increased abundance of Particulate Matter] which results in increased inflammatory response], in Blood (PMID 25358444)
- N-(3,5-bis(trifluoromethyl)phenyl)-5-chloro-2-hydroxybenzamide inhibits the reaction [[Air Pollutants results in increased abundance of Particulate Matter] which results in increased inflammatory response], in Viscera, Adipose Tissue (PMID 25358444)
- N-(3,5-bis(trifluoromethyl)phenyl)-5-chloro-2-hydroxybenzamide inhibits the reaction [[[Air Pollutants results in increased abundance of Particulate Matter] which results in increased inflammatory response] which results in increased monocyte migration into blood stream], in Blood (PMID 25358444)
- N-(3,5-bis(trifluoromethyl)phenyl)-5-chloro-2-hydroxybenzamide inhibits the reaction [[Air Pollutants results in increased abundance of Particulate Matter] which results in increased microglial cell activation], in Arcuate Nucleus of Hypothalamus (PMID 25358444)
- N-(3,5-bis(trifluoromethyl)phenyl)-5-chloro-2-hydroxybenzamide inhibits the reaction [[Air Pollutants results in increased abundance of Particulate Matter] which results in increased microglial cell migration], in Arcuate Nucleus of Hypothalamus (PMID 25358444)
- N-(3,5-bis(trifluoromethyl)phenyl)-5-chloro-2-hydroxybenzamide inhibits the reaction [[Air Pollutants results in increased abundance of Particulate Matter] which results in increased monocyte migration into blood stream], in Blood (PMID 25358444)
- N-(3,5-bis(trifluoromethyl)phenyl)-5-chloro-2-hydroxybenzamide inhibits the reaction [Particulate Matter results in increased positive regulation of insulin secretion], in Blood (PMID 29635361)
- N-(3,5-bis(trifluoromethyl)phenyl)-5-chloro-2-hydroxybenzamide inhibits the reaction [[Particulate Matter results in increased positive regulation of insulin secretion] which results in increased secretion of INS1 protein], in Blood (PMID 29635361)
- N-(3,5-bis(trifluoromethyl)phenyl)-5-chloro-2-hydroxybenzamide inhibits the reaction [Particulate Matter results in increased positive regulation of macrophage activation], in Macrophages (PMID 29635361)
